Carboxyphosphate
KEGG compound C20969

Properties
- Formula: CH3O6P
- Exact mass: 141.9667
- Mol weight: 142.00

Reactions
- ATP + HCO3- <=> ADP + Carboxyphosphate (R10948, EC 6.3.5.5)
- Ammonia + Carboxyphosphate <=> Carbamate + Orthophosphate (R10949, EC 6.3.5.5)

Cross-references
- PubChem: 254741428
- ChEBI: 90099
